Reaction: 5-Deoxystrigol <=> Strigol
KEGG reaction R08990

## Equation
5-Deoxystrigol <=> Strigol

## Compounds
Strigol (C09190, C19H22O6)
5-Deoxystrigol (C18037, C19H22O5)

## Substrate-product pairs
Strigol / 5-Deoxystrigol (RC00723)

## Pathways
Carotenoid biosynthesis (map00906)
Biosynthesis of secondary metabolites (map01110)

## Enzymes
(EC 1.14.13.-)

## Comment
incomplete reaction
